Possible Homo sapiens genes, matched automatically to the figure's text: CXCR4, BDNF, STAR

Caption: The pathophysiological mechanism of CPSP resulting from thalamic haemorrhage. (A) Neuroinflammation: When cells in the thalamus get damaged, ATP is released outside the cell, which triggers the activation of P2X7 receptors in microglia. This process leads to an increase in the levels of BDNF and IL-1β, as well as glutamate signalling. As a result, more neurons start firing frequently along the thalamocingulate pathway, causing abnormal excitability of the surviving neurons in VPL. Additionally, the interactions between microglia, astrocytes and neurons contribute to the development of CPSP through HIF-1α/SDF1/CXCR4 signalling and astrocyte-related mediators, which increases the transmission of pain-related signals. (B) Central sensitisation: It is a phenomenon where the normal inhibitory function of the thalamus is reversed due to reduced levels of 14,15-EET after a thalamic haemorrhage in VPL. This process is mediated by the StAR/AP/δGABAAR signalling, resulting in altered pain perception through Ca2+ influx into thalamic neurons. This process is facilitated by the activation and production of NO by the NMDA receptor, along with the presence of PSD-95/nNOS/NMDA subunits. Furthermore, overexpression of the α2δ−1 subunit increases Ca2+ influx and neurotransmitter release. Damage to the medial lemniscus system or partial damage to the spinothalamic tract can lead to neuropathic pain or bilateral mechanical hypersensitivity through central sensitisation/inhibition.AP, allopregnanolone; BDNF, brain-derived neurotrophic factor; CXCR4, C-X-C chemokine receptor type 4; CPSP, Central poststroke pain; HIF-1α, hypoxia-inducible factor 1α; KCC2, potassium/chloride cotransporter 2; IL-1β, interleukin-1β; MT, middle temporal area; SDF1, stromal cell-derived factor 1; StAR, acute regulatory protein steroidogenic; Po, posterior thalamic nucleus; PSD-95, postsynaptic density protein 95; TIF1, Transcriptional intermediary factor 1; TrkB, tyrosine kinase receptor B; 14,15-EET, 14,15-epoxyeicosatrienoic acids; δGABAAR, δ-subunit gamma-aminobutyric acid A receptor; nNOS, neuronal nitric oxide synthase; NO, Nitric oxide; VPL, ventral posterolateral nucleus; VPM, ventral posteromedial nucleus
Paper: Central post-stroke pain: advances in clinical and preclinical research. Xiqian Yuan, et al. Stroke Vasc Neurol. 2025;10(3). PMC12230222, F2
Pathway figure: Central post-stroke pain: advances in clinical and preclinical research
